MNXR195643: chalcone synthase

Reaction: 3 malonyl-CoA + 4-coumaroyl-CoA + 3 H(+) = 3 CO2 + 4 CoA + 2',4,4',6'-tetrahydroxychalcone
Mass and charge balanced.
Compounds:
- malonyl-CoA (MNXM1106093; chebi:57384), C24H33N7O19P3S, charge -5, SMILES CC(C)(COP(=O)([O-])OP(=O)([O-])OC[C@H]1O[C@@H](N2C=NC3=C2N=CN=C3N)[C@H](O)[C@@H]1OP(=O)([O-])[O-])[C@@H](O)C(=O)NCCC(=O)NCCSC(=O)CC(=O)[O-]
- 4-coumaroyl-CoA (MNXM1363815; chebi:57355), C30H38N7O18P3S, charge -4, SMILES CC(C)(COP(=O)([O-])OP(=O)([O-])OC[C@H]1O[C@@H](N2C=NC3=C2N=CN=C3N)[C@H](O)[C@@H]1OP(=O)([O-])[O-])[C@@H](O)C(=O)NCCC(=O)NCCSC(=O)C=CC1=CC=C(O)C=C1
- H(+) (MNXM1; mnx:PROTON), H, charge 1, SMILES [H+]
- CO2 (MNXM13; chebi:16526), CO2, charge 0, SMILES O=C=O
- CoA (MNXM727276; chebi:57287), C21H32N7O16P3S, charge -4, SMILES CC(C)(COP(=O)([O-])OP(=O)([O-])OC[C@H]1O[C@@H](N2C=NC3=C2N=CN=C3N)[C@H](O)[C@@H]1OP(=O)([O-])[O-])[C@@H](O)C(=O)NCCC(=O)NCCS
- 2',4,4',6'-tetrahydroxychalcone (MNXM727324; chebi:15413), C15H12O5, charge 0, SMILES O=C(/C=C/C1=CC=C(O)C=C1)C1=C(O)C=C(O)C=C1O
EC numbers: 2.3.1.74 (chalcone synthase)

The same reaction in each source database:
- SABIO-RK 1758: 3 Malonyl-CoA + 4-Coumaroyl-CoA = 4 Coenzyme A + 3 CO2 + Naringenin chalcone
